Curated chemical-gene interactions, Comparative Toxicogenomics Database
Organism: Rattus norvegicus

The compound results in increased activity of protein:
- Ahr, Cyp1a1 (PMID 25449202)
- Cat (PMID 20015463)

The compound results in increased expression of mRNA:
- Cyp1a1 (PMID 25449202)

The compound results in increased expression of protein:
- Tp53 (PMID 28181396)

Interactions in context:
- the compound inhibits the reaction [nickel chloride results in increased expression of ABCB1 protein] (PMID 24448832)
- [Aflatoxin B1 co-treated with the compound] results in increased activity of CAT protein (PMID 20015463, 28181396)
- the compound inhibits the reaction [nickel chloride results in increased cleavage of PARP1 protein] (PMID 24448832)
- the compound inhibits the reaction [Ethanol results in increased activity of PPP2CA protein] (PMID 20224005)
- Acetylcysteine inhibits the reaction [Aflatoxin B1 promotes the reaction [the compound results in increased expression of TP53 protein]] (PMID 28181396)
- Acetylcysteine inhibits the reaction [the compound promotes the reaction [Aflatoxin B1 results in increased expression of TP53 protein]] (PMID 28181396)
- Aflatoxin B1 promotes the reaction [the compound results in increased expression of TP53 protein] (PMID 28181396)
- the compound promotes the reaction [Aflatoxin B1 results in increased expression of TP53 protein] (PMID 28181396)

Effects on cell and tissue processes:
- Acetylcysteine inhibits the reaction [[Aflatoxin B1 co-treated with the compound] results in increased apoptotic process], in Liver, Cell Line, Transformed (PMID 28181396)
- [Aflatoxin B1 co-treated with the compound] results in increased apoptotic process, in Liver, Cell Line, Transformed (PMID 28181396)
- Acetylcysteine inhibits the reaction [the compound promotes the reaction [Aflatoxin B1 results in increased cellular response to DNA damage stimulus]], in Liver, Cell Line, Transformed (PMID 28181396)
- the compound promotes the reaction [Aflatoxin B1 results in increased cellular response to DNA damage stimulus], in Liver, Cell Line, Transformed (PMID 28181396)
- the compound results in decreased histone H3-K4 trimethylation, in Kidney, Epithelial Cells, Cell Line (PMID 26208285)
- the compound results in decreased histone H4-K20 trimethylation, in Kidney, Epithelial Cells, Cell Line (PMID 26208285)
- Aflatoxin B1 promotes the reaction [the compound results in increased lipid catabolic process], in Liver, Cell Line, Transformed (PMID 28181396)
- the compound promotes the reaction [Aflatoxin B1 results in increased lipid catabolic process], in Liver, Cell Line, Transformed (PMID 28181396)
- the compound results in increased lipid catabolic process, in Liver, Cell Line, Transformed (PMID 28181396)
- the compound results in increased negative regulation of ceramide biosynthetic process, in Hepatocytes, Cell Line, Tumor (PMID 20224005)
- the compound results in increased negative regulation of histone H3-K9 acetylation, in Kidney, Epithelial Cells, Cell Line (PMID 26208285)
- Acetylcysteine inhibits the reaction [[Aflatoxin B1 co-treated with the compound] results in increased negative regulation of mitotic cell cycle], in Liver, Cell Line, Transformed (PMID 28181396)
- Acetylcysteine inhibits the reaction [the compound results in increased negative regulation of mitotic cell cycle], in Liver, Cell Line, Transformed (PMID 28181396)
- [Aflatoxin B1 co-treated with the compound] results in increased negative regulation of mitotic cell cycle, in Liver, Cell Line, Transformed (PMID 28181396)
- the compound results in increased negative regulation of mitotic cell cycle, in Liver, Cell Line, Transformed (PMID 28181396)
- the compound inhibits the reaction [nickel chloride affects positive regulation of apoptotic process], in Kidney Tubules, Proximal, Cell Line (PMID 24448832)
- the compound results in increased positive regulation of histone H3-K9 dimethylation, in Kidney, Epithelial Cells, Cell Line (PMID 26208285)
- the compound results in increased positive regulation of histone H3-K9 trimethylation, in Kidney, Epithelial Cells, Cell Line (PMID 26208285)
- the compound inhibits the reaction [Ethanol inhibits the reaction [Hydrogen Peroxide results in increased positive regulation of protein serine/threonine kinase activity]], in Hepatocytes, Cell Line, Tumor (PMID 20224005)
- the compound results in increased positive regulation of protein serine/threonine kinase activity, in Hepatocytes, Cell Line, Tumor (PMID 20224005)
- [Aflatoxin B1 co-treated with the compound] results in increased protein oxidation, in Liver, Cell Line, Transformed (PMID 28181396)
- [the compound co-treated with Aflatoxin B1] results in increased reactive nitrogen species metabolic process, in Liver, Cell Line, Transformed (PMID 28181396)
- Aflatoxin B1 promotes the reaction [the compound results in increased reactive oxygen species biosynthetic process], in Liver, Cell Line, Transformed (PMID 28181396)
- Ciprofloxacin inhibits the reaction [Aflatoxin B1 promotes the reaction [the compound results in increased reactive oxygen species biosynthetic process]], in Liver, Cell Line, Transformed (PMID 28181396)
- Ciprofloxacin inhibits the reaction [the compound promotes the reaction [Aflatoxin B1 results in increased reactive oxygen species biosynthetic process]], in Liver, Cell Line, Transformed (PMID 28181396)
- Dexamethasone inhibits the reaction [Aflatoxin B1 promotes the reaction [the compound results in increased reactive oxygen species biosynthetic process]], in Liver, Cell Line, Transformed (PMID 28181396)
- Dexamethasone inhibits the reaction [the compound promotes the reaction [Aflatoxin B1 results in increased reactive oxygen species biosynthetic process]], in Liver, Cell Line, Transformed (PMID 28181396)
- the compound promotes the reaction [Aflatoxin B1 results in increased reactive oxygen species biosynthetic process], in Liver, Cell Line, Transformed (PMID 28181396)
- the compound results in increased reactive oxygen species biosynthetic process, in Liver, Cell Line, Transformed (PMID 28181396)
- Acetylcysteine inhibits the reaction [[Aflatoxin B1 co-treated with the compound] affects regulation of mitochondrial membrane potential], in Liver, Cell Line, Transformed (PMID 28181396)
- [Aflatoxin B1 co-treated with the compound] affects regulation of mitochondrial membrane potential, in Liver, Cell Line, Transformed (PMID 28181396)
- the compound inhibits the reaction [nickel chloride affects response to toxic substance], in Kidney Tubules, Proximal, Cell Line (PMID 24448832)
- [the compound co-treated with Aflatoxin B1] results in increased superoxide anion generation, in Liver, Cell Line, Transformed (PMID 28181396)

Compound: fumonisin B1 (MeSH C056933)
